Pathway: 7-cyano-7-deazaguanine biosynthesis
Organism: Shigella dysenteriae serotype 1 (strain Sd197)

Class: Purine metabolism

Member: 7-cyano-7-deazaguanine synthase, gene queC (SDY_0286), UniProt Q32JK2, EC 6.3.4.20
  7-carboxy-7-carbaguanine + NH4(+) + 2 ATP => 7-cyano-7-carbaguanine + 2 AMP + 2 diphosphate + 2 H(+) [RHEA:27982]
  7-carboxy-7-carbaguanine + ATP + H(+) => 7-carboxyadenylyl-7-carbaguanine + diphosphate [RHEA:85175]
  7-carboxyadenylyl-7-carbaguanine + NH4(+) => 7-amido-7-carbaguanine + AMP + 2 H(+) [RHEA:85179]
  7-amido-7-carbaguanine + ATP => 7-iminomethyladenylyl-7-carbaguanine + diphosphate [RHEA:85183]
  7-iminomethyladenylyl-7-carbaguanine => 7-cyano-7-carbaguanine + AMP + H(+) [RHEA:85187]
  Cofactors: Zn(2+)
  Evidence for the pathway: by sequence model
